Putative phosphonates utilization ATP-binding protein PhnK (phnK, b4097, UniProt P16678)

Organism: Escherichia coli K-12 MG1655
General function: peptide transport
Specific function: Belongs to an operon involved in alkylphosphonate uptake and C-P lyase. Exact function not known. PhnK is not required for the ribophosphonate triphosphate (RPnTP) synthase reaction.

Gene Ontology
Function: ATP binding; ATPase activity; organic phosphonate catabolic process; peptide transport